CD207 antigen
KEGG ortholog K06561
Symbol: CD207

[Functional classification]
  KEGG Orthology (KO) > Brite Hierarchies > Protein families: signaling and cellular processes > Pattern recognition receptors
  KEGG Orthology (KO) > Brite Hierarchies > Protein families: signaling and cellular processes > CD molecules
  KEGG Orthology (KO) > Brite Hierarchies > Protein families: signaling and cellular processes > Lectins
  Pattern recognition receptors > Membrane-bound pattern recognition receptors > C-type lectin receptors
  CD molecules > Proteins
  Lectins > C-Type lectins > Asialoglycoprotein and DC receptors

[Genes in model organisms]
  Homo sapiens (human): CD207
  Mus musculus (house mouse): Cd207
  Rattus norvegicus (rat): Cd207

[References]
  Valladeau J et al. Langerin, a novel C-type lectin specific to Langerhans cells, is an endocytic receptor that induces the formation of Birbeck granules. Immunity 12:71-81 (2000) doi:10.1016/S1074-7613(00)80160-0
